Protein: EIF5A2 (eukaryotic translation initiation factor 5A2)
Species: Homo sapiens
Database: PhosphoSitePlus regulatory sites
UniProt: Q9GZV4

Modified sites with a known effect (5):
- K47 acetylation: IVEMSTSkTGKHGHA | function: intracellular localization | note: acetylated was localized to the nucleus while hypoacetylated was cytoplasmic | PMID 23132580
- K47 ubiquitylation: IVEMSTSkTGKHGHA | function: protein degradation | note: regulate EMT, and may inhibit the metastasis of CRC | PMID 35064108
- K67 ubiquitylation: GIDIFTGkKYEDICP | function: protein degradation | note: regulate EMT, and may inhibit the metastasis of CRC | PMID 35064108
- K85 ubiquitylation: NMDVPNIkRNDYQLI | domain eIF-5a | function: protein degradation | note: regulate EMT, and may inhibit the metastasis of CRC | PMID 35064108
- K121 ubiquitylation: LPEGELGkEIEGKYN | domain eIF-5a | function: protein degradation | note: regulate EMT, and may inhibit the metastasis of CRC | PMID 35064108
